A drug

## Properties
- Formula: C49H55N9O7
- Exact mass: 881.4224
- Mol weight: 882.02

## Efficacy
- Antiviral, NS5A inhibitor

## Targets
- HCV NS5A

## Pathways of the targets
- Viral genome structure (ko03230)
- Viral replication (ko03240)
- Hepatitis C (ko05160)

## Metabolism
- Enzyme: CYP3A
- Transporter: ABCB1

## Interactions
- Transporter inhibition: ABCG2, ABCB1

## Class
- Antiviral
- DG03198  Anti-HCV agent
- DG01999  HCV NS5A inhibitor
- Metabolizing enzyme substrate
- DG01633  CYP3A/CYP3A4 substrate
- Transporter substrate
- DG01665  ABCB1 substrate
- Transporter inhibitor
- DG01622  ABCB1 inhibitor
- DG02862  ABCG2 inhibitor

The drug described above: Elbasvir (JAN/USAN/INN)
KEGG drug D10625
Also called: Erelsa (TN)

## Classification
- Anatomical Therapeutic Chemical (ATC) classification > J ANTIINFECTIVES FOR SYSTEMIC USE > J05 ANTIVIRALS FOR SYSTEMIC USE > J05A DIRECT ACTING ANTIVIRALS > J05AP Antivirals for treatment of HCV infections > J05AP10 Elbasvir
- Drug groups > Antiviral > DG03198  Anti-HCV agent > DG01999  HCV NS5A inhibitor
- Drug groups > Metabolizing enzyme substrate > DG01633  CYP3A/CYP3A4 substrate
- Drug groups > Transporter substrate > DG01665  ABCB1 substrate
- Drug groups > Transporter inhibitor > DG01622  ABCB1 inhibitor
- Drug groups > Transporter inhibitor > DG02862  ABCG2 inhibitor
- Antimicrobials > Antivirals > Genome replication inhibitor > HCV NS5A/NS5B inhibitor
- Antimicrobials abbreviations > Antivirals > Genome replication inhibitor > HCV NS5A/NS5B inhibitor
- New drug approvals in Japan [br08318.html] > Drugs with new active ingredients
- New drug approvals in the USA, Europe and Japan [br08328.html] > Approval dates by FDA, EMA and PMDA
- Drug metabolizing enzymes and transporters [br08309.html] > Drug metabolizing enzymes
- Drug metabolizing enzymes and transporters [br08309.html] > Drug transporters

## Comment
- Treatment of Hepatis C
- ATC code: J05AP10
- Product (mixture): D10778<US>

## Cross-references
- CAS: 1370468-36-2
- PubChem: 254741586
- ChEBI: 132967
